# I-BET151
Type: synthetic organic

Targets:
bromodomain containing 2 [BRD2] (inhibitor, inhibition; pIC50 6.3; human; PMID 21964340)
bromodomain containing 3 [BRD3] (inhibitor, inhibition; pIC50 6.6; human; PMID 21964340)
bromodomain containing 4 [BRD4] (inhibitor, inhibition; pIC50 6.1; human; PMID 21964340)